# Versicolorin B <=> Dihydrodemethylsterigmatocystin
KEGG reaction R10480

[Equation]
Versicolorin B <=> Dihydrodemethylsterigmatocystin

[Compounds]
* Dihydrodemethylsterigmatocystin (C20444, C17H12O6)
* Versicolorin B (C20575, C18H12O7)

[Substrate-product pairs]
* Dihydrodemethylsterigmatocystin / Versicolorin B (RC03160)

[Pathways]
* Aflatoxin biosynthesis (map00254)
* Metabolic pathways (map01100)
* Biosynthesis of secondary metabolites (map01110)

[Orthologs]
* sterigmatocystin biosynthesis cytochrome P450 monooxygenase (AFLN, STCS, K24438)
* NADPH-dependent reductase (AFLM, K24856)
* oxidoreductase AflX (AFLX, K24857)
* oxidoreductase AflY (AFLY, K24858)

[Comment]
* multi-step reaction
